Organism: Homo sapiens

Components:
CBX6 (Chromobox protein homolog 6, UniProt O95503)
PCGF2 (Polycomb group RING finger protein 2, UniProt P35227)
PHC3 (Polyhomeotic-like protein 3, UniProt Q8NDX5)
RNF2 (E3 ubiquitin-protein ligase RING2, UniProt Q99496)

EC: 2.3.2.27
Evidence: biological system reconstruction evidence based on inference from background scientific knowledge used in manual assertion (ECO:0005547)
References: PMID 34680880, PMID 34009336, PMID 22325352, PMID 26711500, PMID 28087428

Complex: Polycomb repressive complex 1, RING2-PCGF2-CBX6-PHC3 variant
Complex Portal accession: CPX-7529
Also called: RING1B-PCGF2-CBX6-PHC3; Canonical PRC1 complex; cPRC1.2 complex

E3 ubiquitin-protein ligase that acts as a transcriptional repressor by mediating the monoubiquitination of Lys-119 of histone H2A, compacting chromatin, stalling RNA polymerase II and transcriptionally silencing genes. CBX6 is critical for development, balancing embyronic stem cell pluripotency and differentiation, and is recruited to chromatin independently of H3K27me3.

Properties: The RING2 and PCGF component associate through extensive contacts between partially hydrophilic surfaces of their RING fingers, forming a heterodimeric RING ubiquitin ligase. The Ub-like motif in RING2 binds the CBX protein. Ub-like motifs of PCGF2/4 proteins bind PHC family members. PRC1 aggregates may form in a cooperativity-driven, hierarchical manner, for example through heterodimerization of RING1-RING2. MBT domain (IPR004092) proteins are often found associated with these complexes.

Gene Ontology: chromatin (GO:0000785); heterochromatin formation (GO:0031507); PRC1 complex (GO:0035102); histone ubiquitin ligase activity (H2A-K119 specific) (GO:0140862); negative regulation of DNA-templated transcription (GO:0045892)